Regulog: ModE - Various betaproteobacteria
Species: Various betaproteobacteria
Database: RegPrecise 3
Biological process: Molybdenum homeostasis
Effector: Molybdate
Regulator family: ModE
Regulator type: Transcription factor
Regulation mode: repressor (activator)
Genomes: Dechloromonas aromatica RCB (3 genes); Laribacter hongkongensis HLHK9 (5 genes)
Most common sites: CGCTATATACAACCATATGTAGCG, CGTTATAGTGATTTGTATATAGAT, CGTTATATAGTCGTGTATATTACG

Regulated gene orthologs, most conserved first:
- modE (Molybdate-responsive transcriptional regulator ModE): 2 of 2 genomes (Daro_1477, LHK_02456)
- modA (Molybdate ABC transporter, substrate-binding protein): 2 of 2 genomes (Daro_1476, LHK_02457)
- modD (Molybdenum transport system protein ModD): 1 of 2 genomes (Daro_1475)
- modX (Predicted molibdenum binding protein): 1 of 2 genomes (LHK_02458)
- modB (Molybdate ABC transporter, permease protein): 1 of 2 genomes (LHK_02459)
- modC (Molybdate ABC transporter, ATP-binding protein): 1 of 2 genomes (LHK_02460)
